Eptifibatide (INN)
KEGG drug D06888
Also called: Integrilin (TN)

Properties
Formula: C35H49N11O9S2
Exact mass: 831.3156
Mol weight: 831.97

Efficacy
Platelet aggregation inhibitor, Glycoprotein IIb/IIIa receptor antagonist

Targets
ITGA2B/ITGB3

Pathways of the targets
Platelet activation (hsa04611)
Hematopoietic cell lineage (hsa04640)

Class
Blood modifier agent
DG01950  Antithrombotic agent
DG01712  Antiplatelet agent
DG01811  Fibrinogen receptor antagonist

Classification
Anatomical Therapeutic Chemical (ATC) classification > B BLOOD AND BLOOD FORMING ORGANS > B01 ANTITHROMBOTIC AGENTS > B01A ANTITHROMBOTIC AGENTS > B01AC Platelet aggregation inhibitors excl. heparin > B01AC16 Eptifibatide
Drug groups > Blood modifier agent > DG01950  Antithrombotic agent > DG01712  Antiplatelet agent
Drug groups > Blood modifier agent > DG01811  Fibrinogen receptor antagonist
Target-based classification of drugs > Cell surface molecules and ligands > Cell adhesion molecules: other families > Integrins > ITGA2B/ITGB3
New drug approvals in Europe [br08329.html] > European public assessment reports (EPAR) authorised medicine

Comment
Treatment of Acute coronary syndrome
ATC code: B01AC16
Product: D06888<US>

Cross-references
CAS: 188627-80-7
PubChem: 49661788
LigandBox: D06888
